Organism: Clostridium kluyveri (strain ATCC 8527 / DSM 555 / NBRC 12016 / NCIMB 10680 / K1)

Sub-pathway: L-threonine from L-aspartate
Step 4 of 5: Homoserine kinase, gene thrB (CKL_0860), UniProt A5N6I0, EC 2.7.1.39
  L-homoserine + ATP = O-phospho-L-homoserine + ADP + H(+) [RHEA:13985]
  Location: Cytoplasm
  Evidence for the pathway: by sequence model

Pathway: L-threonine biosynthesis (amino-acid biosynthesis) in Clostridium kluyveri (strain ATCC 8527 / DSM 555 / NBRC 12016 / NCIMB 10680 / K1).
